RAT1 (SGD:S000005574)
Organism: Saccharomyces cerevisiae S288C
Type: Gene Ontology causal activity model

Annotated activities:
- RAT1 has 5'-3' RNA exonuclease activity [direct assay: PMID 8417335]
- RAT1 has mRNA binding [high throughput direct assay: PMID 23222640]
- RAT1 acts in nuclear mRNA surveillance (input HXK1) [mutant phenotype: PMID 27124216]
- RAT1 acts in nuclear mRNA surveillance [mutant phenotype: PMID 11030620]
- RAT1 acts in rRNA processing [mutant phenotype: PMID 11142370]
- RAT1 acts in cleavage in ITS2 between 5.8S rRNA and LSU-rRNA of tricistronic rRNA transcript (SSU-rRNA, 5.8S rRNA, LSU-rRNA) [direct assay: PMID 26638174]
- RAT1 acts in sno(s)RNA processing [mutant phenotype: PMID 9488433]
- RAT1 acts in negative regulation of transcription elongation by RNA polymerase II [genetic interaction: PMID 24501251]
- RAT1 acts in nuclear polyadenylation-dependent rRNA catabolic process [mutant phenotype: PMID 16131592]
- RAT1 acts in termination of RNA polymerase II transcription, poly(A)-coupled [mutant phenotype: PMID 15565157]
- RAT1 acts in termination of RNA polymerase II transcription, exosome-dependent [genetic interaction: PMID 19818713]
Other statements:
- RAT1 (located in mitochondrion) [high throughput direct assay: PMID 14576278]
- RAT1 (located in nucleus) [direct assay: PMID 9315672]
- sno(s)RNA processing